Pathway figure: Properties of flavonoids in the treatment of bladder cancer (Review)
Paper: Properties of flavonoids in the treatment of bladder cancer (Review). Yue Lv, et al. Exp Ther Med. 2022 Nov;24(5):676. PMC9522619, F7
Candidate Homo sapiens genes, from OCR of the figure and alias matching: MMP9, CD44, NANOG, MDM2, ALDH1A1, FGFR3, TNF, SIRT1, MTOR, NRBP1, PTEN

Caption: Flavanones include naringin and naringenin. They inhibit BLCA migration and promote cell cycle arrest by inhibiting MMP-2, AKT or RAS/RAF/ERK pathway. EGCG can inhibit CSCs and promote BLCA cells apoptosis and autophagy. Isoflavones including daidzein, genistein, prunetin, puerarin and formmononetin are revealed to inhibit BLCA migration and be regulated by epigenetics. Daidzein inhibits FGFR3 expression and thus promotes cell cycle arrest. Genistein is found to inhibit the PI3K/AKT and NF-KB pathways. Prunetin promotes the expression of apoptosis genes (cleaved caspase-3 and TNF-α). Puerarin inhibits BLCA growth by regulating epigenetic regulation. Formononetin inhibits miR-21 and upregulates PTEN expression to inhibit BLCA cell proliferation and promote apoptosis. The 2D structures of the compounds were obtained from the Pubchem database. Naringin: PubChemIdentifier: CID 442428 URL (https://pubchem.ncbi.nlm.nih.gov/compound/442428#section=2D-Structure). Naringenin: PubChemIdentifier: CID 932 URL (https://pubchem.ncbi.nlm.nih.gov/compound/932#section=2D-Structure). EGCG: PubChemIdentifier: CID 65064 URL (https://pubchem.ncbi.nlm.nih.gov/compound/65064#section=2D-Structure). Daidzein: PubChemIdentifier: CID 5281708 URL (https://pubchem.ncbi.nlm.nih.gov/compound/5281708#section=2D-Structure). Genistein: PubChemIdentifier: CID 5280961 URL (https://pubchem.ncbi.nlm.nih.gov/compound/5280961#section=2D-Structure). Prunetin: PubChemIdentifier: CID 5281804 URL (https://pubchem.ncbi.nlm.nih.gov/compound/5281804#section=2D-Structure). Puerarin: PubChemIdentifier: CID 5281807 URL (https://pubchem.ncbi.nlm.nih.gov/compound/5281807#section=2D-Structure). Formononetin: PubChemIdentifier: CID 5280378 URL (https://pubchem.ncbi.nlm.nih.gov/compound/5280378#section=2D-Structure). BLCA, bladder cancer; EGCG, epigallocatechin gallate; CSCs, cancer stem cells; miR, microRNA; PTEN, phosphatase and tensin homolog.
